Organism: Mus musculus
Source: PhosphoSitePlus kinase-substrate dataset
Notation: residue and position, then seven residues on each side, with modifiable residues in lower case

Substrates (1):
- Pdx1 (pancreatic and duodenal homeobox 1): T152 EENKRTRtAYTRAQL in Homeodomain (in vitro, human kinase)

Kinase: Pask (PAS domain containing serine/threonine kinase)
